ALG9 deficiency in N-glycan precursor biosynthesis
KEGG network element N00659, Homo sapiens
Type: Variant

[Definition]
G00006+Man-P-Dol -- ALG3 >> ALG9*

[Steps]
1. G00006+Man-P-Dol ((GlcNAc)2 (Man)5 (PP-Dol)1+Dolichyl phosphate D-mannose) is processed by ALG3.
2. The mutant ALG9* fails to act on the product of ALG3.

[Variants]
79796v1  ALG9 deficiency

[Metabolites]
G00006
Man-P-Dol (G10617)

[Genes]
ALG3; ALG3, alpha-1,3- mannosyltransferase (GeneID 10195)
ALG9; ALG9, alpha-1,2-mannosyltransferase (GeneID 79796)

[Network maps]
N-Glycan biosynthesis (nt06015)

[Pathways]
N-Glycan biosynthesis (hsa00510)

[Diseases]
Congenital disorders of glycosylation type I (H00118)

[References]
Weinstein M et al. CDG-IL: an infant with a novel mutation in the ALG9 gene and additional phenotypic features. Am J Med Genet A 136:194-7 (2005) doi:10.1002/ajmg.a.30851
